glmS regulon
Staphylococcus capitis SK14, RegPrecise 3

Biological process: Amino sugar metabolism
Effector: Glucosamine-6-phosphate
Regulator family: RF00234
Regulog: glmS - Staphylococcaceae
Regulator type: RNA regulatory element
Size: 1 genes in 1 operons
Method: comparative genomics reconstruction; positions are relative to the first gene's start codon

Regulated operons:
Operon glmS
  Element: ATAAATAGTTATAGC... at -386 (score 115)
  glmS (STACA0001_0856): Glucosamine--fructose-6-phosphate aminotransferase [isomerizing] (EC 2.6.1.16)
